Organism: Homo sapiens

Receptors in cell-cell communication lists:
ACVR2A (Activin receptor type-2A): listed by Baccin 2019 (via LIANA), CellTalkDB, Cellinker (via LIANA), EMBRACE (via LIANA), Guide to Pharmacology (via LIANA), LIANA consensus, LRdb, NicheNet v1, NicheNet v2, OmniPath ligrecextra, Qiao 2014, Ramilowski 2015, connectomeDB2020, iTALK; secreted ligand; literature supported; predicted; stimulation; PMID 12135884
BMPR1A (Bone morphogenetic protein receptor type-1A): listed by Baccin 2019 (via LIANA), CellTalkDB, Cellinker (via LIANA), EMBRACE (via LIANA), Guide to Pharmacology (via LIANA), LIANA consensus, LRdb, NicheNet v1, NicheNet v2, OmniPath ligrecextra, Qiao 2014, Ramilowski 2015, connectomeDB2020, iTALK; secreted ligand; literature supported; predicted; stimulation; PMID 12135884, 10712517
BMPR1B (Bone morphogenetic protein receptor type-1B): listed by Baccin 2019 (via LIANA), CellTalkDB, Cellinker (via LIANA), EMBRACE (via LIANA), Guide to Pharmacology (via LIANA), LIANA consensus, LRdb, NicheNet v1, NicheNet v2, OmniPath ligrecextra, Qiao 2014, Ramilowski 2015, connectomeDB2020, iTALK; secreted ligand; literature supported; predicted; stimulation; PMID 12135884
BMPR2 (Bone morphogenetic protein receptor type-2): listed by Baccin 2019 (via LIANA), CellTalkDB, ConnectomeDB2025, EMBRACE (via LIANA), Guide to Pharmacology (via LIANA), LRdb, NicheNet v1, NicheNet v2, OmniPath ligrecextra, Qiao 2014, Ramilowski 2015, connectomeDB2020, iTALK; secreted ligand; inferred from the human pair; literature supported; stimulation; PMID 12135884
TGFBR1 (TGF-beta receptor type-1): listed by Baccin 2019 (via LIANA), CellTalkDB, Cellinker (via LIANA), ConnectomeDB2025, EMBRACE (via LIANA), Guide to Pharmacology (via LIANA), LRdb, NicheNet v1, NicheNet v2, OmniPath ligrecextra, Ramilowski 2015, connectomeDB2020, iTALK; secreted ligand; literature supported; stimulation; PMID 14514671, 14684852, 27252362
FXYD6 (FXYD domain-containing ion transport regulator 6): listed by Baccin 2019 (via LIANA), Cellinker (via LIANA), EMBRACE (via LIANA), LIANA consensus, LRdb, NicheNet v2, OmniPath ligrecextra, Ramilowski 2015, iTALK; literature supported; PMID 16169070
ORAI2 (Protein orai-2): listed by Baccin 2019 (via LIANA), Cellinker (via LIANA), EMBRACE (via LIANA), LIANA consensus, LRdb, NicheNet v2, OmniPath ligrecextra, Ramilowski 2015, iTALK; literature supported; PMID 16169070, 17145710
ACVR1B+BMPR2: listed by CellChatDB (via LIANA), CellChatDB v2, Cellinker (via LIANA), LIANA consensus, OmniPath ligrecextra; GDF signalling; secreted signaling; KEGG: hsa04350; PMID 12135884
BMPR2+TGFBR1: listed by CellPhoneDB (via LIANA), ICELLNET (via LIANA), LIANA consensus, OmniPath ligrecextra; PMID 1468485, 12135884
ACVR1B (Activin receptor type-1B): listed by Guide to Pharmacology (via LIANA), NicheNet v2, OmniPath ligrecextra; stimulation
ACVR1C (Activin receptor type-1C): listed by Guide to Pharmacology (via LIANA), OmniPath ligrecextra; stimulation
ACVR2B (Activin receptor type-2B): listed by Guide to Pharmacology (via LIANA), OmniPath ligrecextra; stimulation
TGFBR1+BMPR2: listed by CellPhoneDB v5, ICELLNET v2; Signaling by Growth differentiation factor; ligand-receptor; Cytokine: TGF; PMID 12135884, 1468485
ACVRL1 (Activin receptor type-1-like): listed by ConnectomeDB2025; PMID 14684852
KIT (Mast/stem cell growth factor receptor Kit): listed by NicheNet v1; predicted
PCDHA4 (Protocadherin alpha-4): listed by NicheNet v1; predicted

Ligand: GDF9
Protein name: Growth/differentiation factor 9